Relations of Homo sapiens POM121L8P in Comparative Toxicogenomics Database, through Pathway Commons
Gene-to-gene relations here were derived automatically, often by joining two papers through a shared chemical. They need not mean that one gene acts on the other.

POM121L8P has its expression controlled by ESR2 [PMID 20404318]; INS [PMID 28628672].
POM121L8P is affected by 17beta-estradiol [PMID 20404318]; 3-isobutyl-1-methyl-7H-xanthine [PMID 28628672]; 4,4'-sulfonyldiphenol [PMID 28628672]; atrazine [PMID 22378314]; cisplatin [PMID 27392435]; dexamethasone [PMID 28628672]; indometacin [PMID 28628672]; methotrexate [PMID 24449571]; silicon dioxide [PMID 23806026, 25895662]; valproic acid [PMID 29154799].